Organism: Phoma sp

Member: 3-methylorcinaldehyde synthase, gene eupA, UniProt A0A4P8GHJ1, EC 2.3.1.-
  Function: Non-reducing polyketide synthase; part of the gene cluster that mediates the biosynthesis of eupenifeldin, a bistropolone meroterpenoid that acts as an antitumor agent (PubMed:30980906). The first step of eupenifeldin biosynthesis is the biosynthesis of 3-methylorcinaldehyde performed by the non-reducing polyketide synthase eupA (PubMed:30980906). Oxidative dearomatization of 3-methylorcinaldehyde likely catalyzed by the FAD-dependent monooxygenase eupB is followed by oxidative ring expansion by the 2-oxoglutarate-dependent dioxygenase eupC to provide the first tropolone metabolite, tropolone stipitaldehyde (Probable). In parallel, generation of sesquiterpene alpha-humulene from farnesylpyrophosphate (FPP) is catalyzed by the terpene cyclase eupE (PubMed:30980906). The cytochrome P450 monooxygenase eupD then hydroxylates humulene to humulenol (PubMed:30980906). The putative Diels-Alderase eupF probably catalyzes the formation of the tropolone-humulene skeleton by linking humulenol and the polyketide moiety (Probable). The short-chain dehydrogenase/reductase eupG and the flavin-dependent monooxygenase eupH are also essential for eupenifeldin biosynthesis and are likely the additional decorating enzymes of the tropolone-humulene skeleton to produce final eupenifeldin or derivatives (Probable).
  Evidence for the pathway: experimental (PMID:30980906)
Member: FAD-dependent monooxygenase eupB, gene eupB, UniProt A0A4V1E8I5, EC 1.-.-.-
  Cofactors: FAD
  Location: Membrane; Single-pass membrane protein
  Function: FAD-dependent monooxygenase; part of the gene cluster that mediates the biosynthesis of eupenifeldin, a bistropolone meroterpenoid that acts as an antitumor agent (PubMed:30980906). The first step of eupenifeldin biosynthesis is the biosynthesis of 3-methylorcinaldehyde performed by the non-reducing polyketide synthase eupA (PubMed:30980906). Oxidative dearomatization of 3-methylorcinaldehyde likely catalyzed by the FAD-dependent monooxygenase eupB is followed by oxidative ring expansion by the 2-oxoglutarate-dependent dioxygenase eupC to provide the first tropolone metabolite, tropolone stipitaldehyde (Probable). In parallel, generation of sesquiterpene alpha-humulene from farnesylpyrophosphate (FPP) is catalyzed by the terpene cyclase eupE (PubMed:30980906). The cytochrome P450 monooxygenase eupD then hydroxylates humulene to humulenol (PubMed:30980906). The putative Diels-Alderase eupF probably catalyzes the formation of the tropolone-humulene skeleton by linking humulenol and the polyketide moiety (Probable). The short-chain dehydrogenase/reductase eupG and the flavin-dependent monooxygenase eupH are also essential for eupenifeldin biosynthesis and are likely the additional decorating enzymes of the tropolone-humulene skeleton to produce final eupenifeldin or derivatives (Probable).
  Evidence for the pathway: experimental (PMID:30980906)
Member: 2-oxoglutarate-dependent dioxygenase eupC, gene eupC, UniProt A0A4P8GG75, EC 1.14.11.-
  Cofactors: Fe(2+)
  Function: 2-oxoglutarate-dependent dioxygenase; part of the gene cluster that mediates the biosynthesis of eupenifeldin, a bistropolone meroterpenoid that acts as an antitumor agent (PubMed:30980906). The first step of eupenifeldin biosynthesis is the biosynthesis of 3-methylorcinaldehyde performed by the non-reducing polyketide synthase eupA (PubMed:30980906). Oxidative dearomatization of 3-methylorcinaldehyde likely catalyzed by the FAD-dependent monooxygenase eupB is followed by oxidative ring expansion by the 2-oxoglutarate-dependent dioxygenase eupC to provide the first tropolone metabolite, tropolone stipitaldehyde (Probable). In parallel, generation of sesquiterpene alpha-humulene from farnesylpyrophosphate (FPP) is catalyzed by the terpene cyclase eupE (PubMed:30980906). The cytochrome P450 monooxygenase eupD then hydroxylates humulene to humulenol (PubMed:30980906). The putative Diels-Alderase eupF probably catalyzes the formation of the tropolone-humulene skeleton by linking humulenol and the polyketide moiety (Probable). The short-chain dehydrogenase/reductase eupG and the flavin-dependent monooxygenase eupH are also essential for eupenifeldin biosynthesis and are likely the additional decorating enzymes of the tropolone-humulene skeleton to produce final eupenifeldin or derivatives (Probable).
  Evidence for the pathway: experimental (PMID:30980906)
Member: Cytochrome P450 monooxygenase eupD, gene eupD, UniProt A0A4P8GEB4, EC 1.-.-.-
  Cofactors: heme
  Function: Cytochrome P450 monooxygenase; part of the gene cluster that mediates the biosynthesis of eupenifeldin, a bistropolone meroterpenoid that acts as an antitumor agent (PubMed:30980906). The first step of eupenifeldin biosynthesis is the biosynthesis of 3-methylorcinaldehyde performed by the non-reducing polyketide synthase eupA (PubMed:30980906). Oxidative dearomatization of 3-methylorcinaldehyde likely catalyzed by the FAD-dependent monooxygenase eupB is followed by oxidative ring expansion by the 2-oxoglutarate-dependent dioxygenase eupC to provide the first tropolone metabolite, tropolone stipitaldehyde (Probable). In parallel, generation of sesquiterpene alpha-humulene from farnesylpyrophosphate (FPP) is catalyzed by the terpene cyclase eupE (PubMed:30980906). The cytochrome P450 monooxygenase eupD then hydroxylates humulene to humulenol (PubMed:30980906). The putative Diels-Alderase eupF probably catalyzes the formation of the tropolone-humulene skeleton by linking humulenol and the polyketide moiety (Probable). The short-chain dehydrogenase/reductase eupG and the flavin-dependent monooxygenase eupH are also essential for eupenifeldin biosynthesis and are likely the additional decorating enzymes of the tropolone-humulene skeleton to produce final eupenifeldin or derivatives (Probable).
  Evidence for the pathway: experimental (PMID:30980906)
Member: Alpha-humulene synthase eupE, gene eupE, UniProt A0A4P8GFV8, EC 4.2.3.104
  (2E,6E)-farnesyl diphosphate => alpha-humulene + diphosphate [RHEA:31895] PMID:30980906
  Cofactors: Mg(2+)
  Evidence for the pathway: experimental (PMID:30980906)
Member: Putative hetero-Diels-Alderase, gene eupF, UniProt A0A4P8GEA3, EC 5.5.-.-
  Function: Putative hetero-Diels-Alderase; part of the gene cluster that mediates the biosynthesis of eupenifeldin, a bistropolone meroterpenoid that acts as an antitumor agent (PubMed:30980906). The first step of eupenifeldin biosynthesis is the biosynthesis of 3-methylorcinaldehyde performed by the non-reducing polyketide synthase eupA (PubMed:30980906). Oxidative dearomatization of 3-methylorcinaldehyde likely catalyzed by the FAD-dependent monooxygenase eupB is followed by oxidative ring expansion by the 2-oxoglutarate-dependent dioxygenase eupC to provide the first tropolone metabolite, tropolone stipitaldehyde (Probable). In parallel, generation of sesquiterpene alpha-humulene from farnesylpyrophosphate (FPP) is catalyzed by the terpene cyclase eupE (PubMed:30980906). The cytochrome P450 monooxygenase eupD then hydroxylates humulene to humulenol (PubMed:30980906). The putative Diels-Alderase eupF probably catalyzes the formation of the tropolone-humulene skeleton by linking humulenol and the polyketide moiety (Probable). The short-chain dehydrogenase/reductase eupG and the flavin-dependent monooxygenase eupH are also essential for eupenifeldin biosynthesis and are likely the additional decorating enzymes of the tropolone-humulene skeleton to produce final eupenifeldin or derivatives (Probable).
  Evidence for the pathway: experimental (PMID:30980906)
Member: Short-chain dehydrogenase/reductase eupG, gene eupG, UniProt A0A4P8GEE8, EC 1.1.1.-
  Function: Short-chain dehydrogenase/reductase; part of the gene cluster that mediates the biosynthesis of eupenifeldin, a bistropolone meroterpenoid that acts as an antitumor agent (PubMed:30980906). The first step of eupenifeldin biosynthesis is the biosynthesis of 3-methylorcinaldehyde performed by the non-reducing polyketide synthase eupA (PubMed:30980906). Oxidative dearomatization of 3-methylorcinaldehyde likely catalyzed by the FAD-dependent monooxygenase eupB is followed by oxidative ring expansion by the 2-oxoglutarate-dependent dioxygenase eupC to provide the first tropolone metabolite, tropolone stipitaldehyde (Probable). In parallel, generation of sesquiterpene alpha-humulene from farnesylpyrophosphate (FPP) is catalyzed by the terpene cyclase eupE (PubMed:30980906). The cytochrome P450 monooxygenase eupD then hydroxylates humulene to humulenol (PubMed:30980906). The putative Diels-Alderase eupF probably catalyzes the formation of the tropolone-humulene skeleton by linking humulenol and the polyketide moiety (Probable). The short-chain dehydrogenase/reductase eupG and the flavin-dependent monooxygenase eupH are also essential for eupenifeldin biosynthesis and are likely the additional decorating enzymes of the tropolone-humulene skeleton to produce final eupenifeldin or derivatives (Probable).
  Evidence for the pathway: experimental (PMID:30980906)
Member: Flavin-dependent monooxygenase eupH, gene eupH, UniProt A0A4P8GF19, EC 1.14.-.-
  Cofactors: FAD
  Function: Flavin-dependent monooxygenase; part of the gene cluster that mediates the biosynthesis of eupenifeldin, a bistropolone meroterpenoid that acts as an antitumor agent (PubMed:30980906). The first step of eupenifeldin biosynthesis is the biosynthesis of 3-methylorcinaldehyde performed by the non-reducing polyketide synthase eupA (PubMed:30980906). Oxidative dearomatization of 3-methylorcinaldehyde likely catalyzed by the FAD-dependent monooxygenase eupB is followed by oxidative ring expansion by the 2-oxoglutarate-dependent dioxygenase eupC to provide the first tropolone metabolite, tropolone stipitaldehyde (Probable). In parallel, generation of sesquiterpene alpha-humulene from farnesylpyrophosphate (FPP) is catalyzed by the terpene cyclase eupE (PubMed:30980906). The cytochrome P450 monooxygenase eupD then hydroxylates humulene to humulenol (PubMed:30980906). The putative Diels-Alderase eupF probably catalyzes the formation of the tropolone-humulene skeleton by linking humulenol and the polyketide moiety (Probable). The short-chain dehydrogenase/reductase eupG and the flavin-dependent monooxygenase eupH are also essential for eupenifeldin biosynthesis and are likely the additional decorating enzymes of the tropolone-humulene skeleton to produce final eupenifeldin or derivatives (Probable).
  Evidence for the pathway: experimental (PMID:30980906)

Pathway: terpenoid biosynthesis (secondary metabolite biosynthesis) in Phoma sp.
